Pathway figure: Cofilin Acts as a Booster for Progression of Malignant Tumors Represented by Glioma
Paper: Cofilin Acts as a Booster for Progression of Malignant Tumors Represented by Glioma. Shihong Lv, et al. Cancer Manag Res. 2022;14:3245-3269. PMC9703913, F2
Possible Homo sapiens genes, matched automatically to the figure's text: RHO, MIR29A, MIR29C, CDC42, PAK1, ROCK1, ROCK2, TGFBR1, TGFBR2, AKT2, WDR1, TWIST1, VSIG4

Caption: Cofilin regulates tumor migration and invasion represented by glioma. Dephosphorylating cofilin on Ser3 mediates its activation. Activated cofilin promotes tumor cell migration and invasion by regulating cell dynamics and EMT/EMT-like process. Cofilin can be inactivated through phosphorylation driven by LIMKs on Ser3 site, while SSH and CIN can dephosphorylate cofilin to restore its’ activity. LIMK is activated by the Rho-GTPases including Rac, CDC42 and Rho through their effector kinases, PAK1 and ROCK1/2 mediating the phosphorylation of LIMK on Thr508 resulting in its activation. Multiply proteins known to regulate the activity of cofilin via Rho-GTPases/ROCK&PAK/LIMK/cofilin signaling pathway resulting in regulating the actin-cytoskeleton dynamics, are SEP17, P2Y2R, NKCC1, CIRP8, Nogo-A, CD73, PRP4, AKT2, PKCζ, Cathepsin B, uPAR, P4, WDR1, Arp2/3. Some non-coding RNAs including miR451, miR29-A/b/c and ARST are also considered to participate in the regulation of cofilin through similar process. Non-SMAD signaling of TGF-β can induce rapid activation of RhoA, followed by phosphorylation and activation of LIMK2/cofilin1 pathway, resulting in regulating EMT/EMT-like process. Furthermore, TWIST1, KITENIN, VSIG4 and β-elemene are considered to be involved in the direct regulation of EMT/EMT-like process. Created with BioRender.com.
